Pathway: acetyl-CoA biosynthesis
Organism: Fervidobacterium nodosum (strain ATCC 35602 / DSM 5306 / Rt17-B1)

Class: Metabolic intermediate biosynthesis

Sub-pathway: acetyl-CoA from acetate
Step 1 of 2: Acetate kinase, gene ackA (Fnod_0760), UniProt A7HL30, EC 2.7.2.1
  acetate + ATP = acetyl phosphate + ADP [RHEA:11352]
  Cofactors: Mg(2+), Mn(2+)
  Location: Cytoplasm
  Function: Catalyzes the formation of acetyl phosphate from acetate and ATP. Can also catalyze the reverse reaction.
  Evidence for the pathway: by sequence model
